NR1I2 (nuclear receptor subfamily 1, group I, member 2)
Signalling relations curated in SPIKE. Organism: Homo sapiens.

- Member of: RXR-PXR (complex)
- Upstream: FOXO1 activates (+) NR1I2 by physical interaction [Russell 2007, PMID 17684529]
- Upstream: MIR148A inhibits (-) NR1I2 [Takagi 2008, PMID 18268015]
- Upstream: HNF4A regulates (effect not stated) NR1I2 by transcription regulation [Iwazaki 2008, PMID 18305375]
- Downstream: NR1I2 activates (+) FOXO1 by physical interaction [Russell 2007, PMID 17684529]
- Interacts with: RXRB (IP) [PMID 16189514]; RXRA (IP) [PMID 16189514]